leucodelphinidin biosynthesis

Organism: Arabidopsis thaliana
Source: AraCyc 15.0

Reactions in order:
1. (+)-dihydrokaempferol + NADPH + oxygen => (+)-taxifolin + NADP+ + H2O (EC 1.14.13.21; RXN-525)
   enzyme: flavonoid 3'-monooxygenase, encoded by AT3G61880.2, AT4G12334.1; evidence: computational
   enzyme: flavonoid 3-hydroxylase, encoded by CYP75B1 (AT5G07990.1); evidence: experimental, PMID 11030432
2. (+)-taxifolin + oxygen + NADPH + H+ => (+)-dihydromyricetin + NADP+ + H2O (EC 1.14.13; RXN-13718)
   enzyme: (+)-taxifolin 5'-hydroxylase, encoded by AT4G12334.1; evidence: computational
3. H+ + (2S)-eriodictyol + NADPH + oxygen => (2S)-dihydrotricetin + NADP+ + H2O (EC 1.14.13.88; RXN-7921)
   no enzyme is linked to this step in the database
4. (2S)-dihydrotricetin + 2-oxoglutarate + oxygen => (+)-dihydromyricetin + succinate + CO2 (EC 1.14.11.9; RXN-7922)
   no enzyme is linked to this step in the database
5. (+)-dihydromyricetin + NADPH + 2 H+ => (2R,3S,4S)-leucodelphinidin + NADP+ (EC 1.1.1.219; RXN-7784)
   no enzyme is linked to this step in the database
   follows step 2

Genes (13): CYP78A9, TT7, AT4G12334, DTA4, F3H, AT4G10500, AT2G44800, KUOX1, AT4G10490, AT2G36690, AT3G60290, DMR6, AT2G06960

Identifier: PWY-5152
Pathway class: Leucoanthocyanidin (flavan-3,4-diols) Biosynthesis
Linked pathways: (+)-dihydrokaempferol -> flavonoid biosynthesis -> leucopelargonidin and leucocyanidin biosynthesis; (2S)-eriodictyol -> luteolin biosynthesis -> leucopelargonidin and leucocyanidin biosynthesis
Evidence: experimental
References: PMID 12828368, 14719829, 11402179, 15587706, 11287230, 8232589, 10476065, 10567704, 10504566, 2154946, 12435592, 3293532, 9892710, 12452676, 11164576

Summary:
General Background

Leucodelphinidin is a colorless intermediate in the biosynthesis of the corresponding colored anthocyanin delphinidin 3-O-glucoside and derivatives thereof (anthocyanin biosynthesis (delphinidin 3-O-glucoside)) [PMID 12828368, 14719829]. Leucoanthocyanidins in general are compounds at a branch-point embedded in that metabolic sequence and represent an important regulatory point to feed a range of flavonoid subclasses of diverse biological properties [PMID 11402179].

The occurrence of delphinidin-type pigments in the plant kingdom has been found widespread, namely in plant families such as Gentianacea, Geraniacea, Orchidaceae and Solanacea. Special attention to explore the underlying pathways has been paid to the genus Petunia which is a widely-cultivated flowering plant with a broad range of flower colors [PMID 15587706]. Leucodelphinidin which has a trihydroxylated B-ring gives rise to anthocyanins adding blue colors to a broad variety of plants [PMID 11287230].

About This Pathway

The dihydroflavonol central to leucodelphinidin biosynthesis and the delphinidin derived anthocyanins is dihydromyricetin. The complete, trifold hydroxylation of the flavonoid B-ring to form dihydromyricetin can be catalyzed via various intermediates, such as dihydrokaempferol, dihydroquercetin and eriodictyol. 

The most important enzyme involved in the B-ring hydroxylation is the flavonoid 3',5'-hydroxylase [PMID 8232589] [PMID 10476065] [PMID 10567704]. The enzyme may successively hydroxylate naringenin and dihydrokaempferol at the 3' and 5'-position to form 5,7,3',4',5'-pentahydroxyflavanone and dihyromyricetin, respectively. However, intermediate substrates already hydroxylated at the 3'-position such as dihydroquercetin and eriodictyol are also accepted by the enzyme for 5'-hydroxylation and may constitute a prerequisite for this step [PMID 10476065]. It has been demonstrated that a cytochrome b5, presumably involved in the regulation of the flavonoid 3',5'-hydroxylase activity is necessary for the full color development of 3',5'-hydroxylated pigments [PMID 9892710]. Other factors, namely copigments such as phenolic acids [PMID 12452676], flavones and flavonols [PMID 11164576] are also involved in the stability and increase of color intensity.

The flavonoid 3'-hydroxylase and the flavanone 3β-hydroxylase are modifying enzymes of this pathway which either specifically hydroxylate the B-ring 3'-position [PMID 10504566] or catalyze the conversion of flavanones to dihydroflavonols [PMID 2154946]. Although experimental evidence on the conversion of pentahydroxyflavanone to dihydromyrcetin is still missing the reaction is believed to occur [PMID 8232589] [PMID 10567704] [PMID 11287230].

The discernible step in the biosynthetic route towards leucoanthocyanidins is the stereospecific reduction of (2R,3R)-dihydroflavonols carried out by dihydroflavonol 4-reductase (DFR). The enzyme generally exhibits a pronounced substrate specificity which determines a visible pattern of anthocyanins, catechins and proanthocyanidins indicative for certain species [PMID 12435592]. However, other species such as Dahlia pinnata possess DFR's that are able to use a broad varieties of substrates including the three dihydroflavonols [PMID 3293532].
